5-Hydroxyindoleacetaldehyde (cpd03345) in ModelSEED biochemistry

formula C10H9NO2, charge 0, mass 175.0; SMILES O=CCc1c[nH]c2ccc(O)cc12; InChIKey OBFAPCIUSYHFIE-UHFFFAOYSA-N

Synonyms: (5-hydroxy-1H-indol-3-yl)acetaldehyde; (5-hydroxyindol-3-yl)acetaldehyde; 5-Hial; 5-Hydroxyindole-3-acetaldehyde; 5-hydroxyindole acetaldehyde

KEGG C05634; MetaCyc 5-HYDROXYINDOLE_ACETALDEHYDE; ChEBI 50157; BiGG 5hoxindact

Formed in:
- H2O + O2 + Serotonin => NH3 + H2O2 + 5-Hydroxyindoleacetaldehyde (rxn02081, EC 1.4.3.4)
Consumed in:
- H2O + NAD + 5-Hydroxyindoleacetaldehyde => NADH + 2 H+ + 5-Hydroxyindoleacetate (rxn03354, EC 1.2.1.3)
- H2O + 5-Hydroxyindoleacetaldehyde => 3 H+ + 5-Hydroxyindoleacetate (rxn03355, EC 1.2.3.1)
- H2O + O2 + 5-Hydroxyindoleacetaldehyde => H2O2 + H+ + 5-Hydroxyindoleacetate (rxn11631, EC 1.2.3.1)
- L-Cysteine + 5-Hydroxyindoleacetaldehyde => H2O + 5-hydroxyindole thiazolidine carboxylate (rxn21115)
- NADH + H+ + 5-Hydroxyindoleacetaldehyde <=> NAD + 1H-indole-3-ethanol, 5-hydroxy- (rxn21117, EC 1.1.1.1)